Omeprazole Metabolism Pathway
Source: PathBank, through Pathway Commons. Organism: Homo sapiens.
Genes (0): 
Small molecules (2): 5-methoxy-2-\{[(4-methoxy-3,5-dimethylpyridin-2-yl)methyl]sulfinyl\}-1H-benzimidazole; dihydrogen
The pairs below are inferred automatically from reactions and complexes. Any citations are for those, not for the pair itself.

Relations between its molecules:
dihydrogen reacts with 5-methoxy-2-\{[(4-methoxy-3,5-dimethylpyridin-2-yl)methyl]sulfinyl\}-1H-benzimidazole.